Reaction: angelicin + acetone + [Oxidized NADPH---hemoprotein reductase] + 2 H2O = [Reduced NADPH---hemoprotein reductase] + O2 + (S)-columbianetin
Not balanced or not checked.
Compounds:
- angelicin (MNXM3913; chebi:28928), C11H6O3, charge 0, SMILES O=C1C=CC2=CC=C3OC=CC3=C2O1
- acetone (MNXM398; chebi:15347), C3H6O, charge 0, SMILES CC(C)=O
- [Oxidized NADPH---hemoprotein reductase] (MNXM729103; keggC:C03161)
- H2O (WATER; mnx:WATER), H2O, charge 0, SMILES [H]O[H]
- [Reduced NADPH---hemoprotein reductase] (MNXM728239; keggC:C03024)
- O2 (MNXM735438; chebi:15379), O2, charge 0, SMILES O=O
- (S)-columbianetin (MNXM735874; chebi:437678), C14H14O4, charge 0, SMILES CC(C)(O)[C@@H]1CC2=C(C=CC3=C2OC(=O)C=C3)O1

The same reaction in each source database:
- KEGG: (+)-Columbianetin + [Reduced NADPH---hemoprotein reductase] + Oxygen <=> Angelicin + [Oxidized NADPH---hemoprotein reductase] + Acetone + 2 H2O

Names: (+)-columbianetin,[reduced NADPH---hemoprotein reductase]:oxygen oxidoreductase; angelicin synthase
EC numbers: 1.14.14.148 (angelicin synthase)
Source identifiers: KEGG R09002
MetaNetX MNXR150482
